H2O (part 13 of 15)
KEGG compound C00001

## Reactions
- 7-(Dihydroxymethyl)bacteriochlorophyllide c <=> Bacteriochlorophyllide e + H2O (R11709, EC 1.17.98.2)
- 2 S-Adenosyl-L-methionine + Bacteriochlorophyllide c + H2O <=> Bacteriochlorophyllide e + 2 5'-Deoxyadenosine + 2 L-Methionine (R11710, EC 1.17.98.2)
- 2 L-Arginine + 3 Reduced flavodoxin + 4 Oxygen <=> 2 L-Citrulline + 2 Nitric oxide + 3 Oxidized flavodoxin + 4 H2O (R11711, EC 1.14.14.47)
- 2 L-Arginine + 2 Reduced flavodoxin + 2 Oxygen <=> 2 N(omega)-Hydroxyarginine + 2 Oxidized flavodoxin + 2 H2O (R11712, EC 1.14.14.47)
- 2 N(omega)-Hydroxyarginine + Reduced flavodoxin + 2 Oxygen <=> 2 L-Citrulline + 2 Nitric oxide + Oxidized flavodoxin + 2 H2O (R11713, EC 1.14.14.47)
- Indole-3-acetate + NADH + H+ + Oxygen <=> (2-Hydroxy-1H-indol-3-yl)acetate + NAD+ + H2O (R11730, EC 1.14.13.235)
- (E)-Phenylacetaldoxime + [Reduced NADPH---hemoprotein reductase] + Oxygen <=> Mandelonitrile + [Oxidized NADPH---hemoprotein reductase] + 2 H2O (R11732, EC 1.14.14.44)
- Phenylacetonitrile + [Reduced NADPH---hemoprotein reductase] + Oxygen <=> Mandelonitrile + [Oxidized NADPH---hemoprotein reductase] + H2O (R11733, EC 1.14.14.44, 1.14.14.77)
- Indole-3-acetaldehyde oxime + [Reduced NADPH---hemoprotein reductase] + Glutathione + Oxygen <=> S-[(E)-N-Hydroxy(indol-3-yl)acetimidoyl]-L-glutathione + [Oxidized NADPH---hemoprotein reductase] + 2 H2O (R11734, EC 1.14.14.45)
- Indole-3-acetaldehyde oxime + [Reduced NADPH---hemoprotein reductase] + Oxygen <=> Indole-3-acetaldoxime N-oxide + [Oxidized NADPH---hemoprotein reductase] + H2O (R11735, EC 1.14.14.45)
- Indole-3-acetaldoxime N-oxide + Glutathione <=> S-[(E)-N-Hydroxy(indol-3-yl)acetimidoyl]-L-glutathione + H2O (R11736, EC 1.14.14.45)
- (E)-Phenylacetaldoxime + [Reduced NADPH---hemoprotein reductase] + Glutathione + Oxygen <=> S-[(Z)-N-Hydroxy(phenyl)acetimidoyl]-L-glutathione + [Oxidized NADPH---hemoprotein reductase] + 2 H2O (R11737, EC 1.14.14.45)
- (E)-Phenylacetaldoxime + [Reduced NADPH---hemoprotein reductase] + Oxygen <=> 1-aci-Nitro-2-phenylethane + [Oxidized NADPH---hemoprotein reductase] + H2O (R11738, EC 1.14.14.45)
- 1-aci-Nitro-2-phenylethane + Glutathione <=> S-[(Z)-N-Hydroxy(phenyl)acetimidoyl]-L-glutathione + H2O (R11739, EC 1.14.14.45)
- Heme + 3 Reduced acceptor + 3 Oxygen <=> Mycobilin a + Fe2+ + 3 Acceptor + 3 H2O (R11741, EC 1.14.99.57)
- Heme + 3 Reduced acceptor + 3 Oxygen <=> Mycobilin b + Fe2+ + 3 Acceptor + 3 H2O (R11742, EC 1.14.99.57)
- Formylmethanofuran + 2 Oxidized ferredoxin + H2O <=> Methanofuran + 2 Reduced ferredoxin + CO2 + 2 H+ (R11743, EC 1.2.7.12)
- Hydroxylaminobenzene + 2 NADP+ + H2O <=> Nitrobenzene + 2 NADPH + 2 H+ (R11744, EC 1.7.1.16)
- Cellulose(n+m) + Reduced acceptor + Oxygen <=> [(1->4)-beta-D-Glucosyl]n-(1->4)-D-glucono-1,5-lactone + Cellulose(m) + Acceptor + H2O (R11745, EC 1.14.99.54)
- Cellulose(n+m) + Reduced acceptor + Oxygen <=> 4-Dehydro-beta-D-glucosyl-[(1->4)-beta-D-glucosyl]n-1 + Cellulose(m) + Acceptor + H2O (R11747, EC 1.14.99.56)
- 2,5-Dioxopentanoate + NAD+ + H2O <=> 2-Oxoglutarate + NADH + H+ (R11768, EC 1.2.1.-)
- 3-Dehydro-scyllo-inosose + H2O <=> 5-Dehydro-L-gluconate (R11771, EC 3.7.1.-)
- N-Acetylmuramic acid 6-phosphate + H2O <=> N-Acetylmuramate + Orthophosphate (R11785, EC 3.1.3.105)
- RNA terminal-2',3'-cyclic-phosphate + H2O <=> RNA 2'-terminal-phosphate (R11786, EC 3.1.4.58)
- (+)-Kolavenyl diphosphate + H2O <=> (+)-Kolavelool + Diphosphate (R11787, EC 3.1.7.12)
- Cyclobis-1,6-alpha-nigerosyl + 2 H2O <=> 2 Isomaltose (R11788, EC 3.2.1.204)
- Cyclobis-1,6-alpha-nigerosyl + H2O <=> alpha-Isomaltosyl-1,3-isomaltose (R11789, EC 3.2.1.204)
- alpha-Isomaltosyl-1,3-isomaltose + H2O <=> 2 Isomaltose (R11790, EC 3.2.1.204)
- Isomaltose + H2O <=> beta-D-Glucose + D-Glucose (R11791, EC 3.2.1.205)
- (E)-1-(Glutathione-S-yl)-omega-(methylthio)alkylhydroximate + H2O <=> (E)-1-(L-Cysteinylglycine-S-yl)-N-hydroxy-omega-(methylsulfanyl)alkane-1-imine + L-Glutamate (R11792, EC 3.4.19.16)
- S-[(E)-N-Hydroxy(indol-3-yl)acetimidoyl]-L-glutathione + H2O <=> (E)-1-(L-Cysteinylglycine-S-yl)-N-hydroxy-2-(1H-indol-3-yl)ethane-1-imine + L-Glutamate (R11793, EC 3.4.19.16)
- (Glutathione-S-yl)(1H-indol-3-yl)acetonitrile + H2O <=> (L-Cysteinylglycine-S-yl)(1H-indol-3-yl)acetonitrile + L-Glutamate (R11794, EC 3.4.19.16)
- S-[(Z)-N-Hydroxy(phenyl)acetimidoyl]-L-glutathione + H2O <=> (Z)-1-(L-Cysteinylglycine-S-yl)-N-hydroxy-2-phenylethane-1-imine + L-Glutamate (R11795, EC 3.4.19.16)
- omega-(Methylthio)alkyl-glucosinolate + NADPH + H+ + Oxygen <=> omega-(Methylsulfinyl)alkyl-glucosinolate + NADP+ + H2O (R11804, EC 1.14.13.237)
- Dimethylamine + NADPH + H+ + Oxygen <=> Methylamine + Formaldehyde + NADP+ + H2O (R11805, EC 1.14.13.238)
- Jasmonoyl-L-amino acid + [Reduced NADPH---hemoprotein reductase] + Oxygen <=> 12-Hydroxyjasmonoyl-L-amino acid + [Oxidized NADPH---hemoprotein reductase] + H2O (R11806, EC 1.14.14.48)
- 12-Hydroxyjasmonoyl-L-amino acid + 2 [Reduced NADPH---hemoprotein reductase] + 2 Oxygen <=> 12-Hydroxy-12-oxojasmonoyl-L-amino acid + 2 [Oxidized NADPH---hemoprotein reductase] + 3 H2O (R11807, EC 1.14.14.49)
- 12-Hydroxyjasmonoyl-L-amino acid + [Reduced NADPH---hemoprotein reductase] + Oxygen <=> 12-Oxojasmonoyl-L-amino acid + [Oxidized NADPH---hemoprotein reductase] + 2 H2O (R11808, EC 1.14.14.49)
- 12-Oxojasmonoyl-L-amino acid + [Reduced NADPH---hemoprotein reductase] + Oxygen <=> 12-Hydroxy-12-oxojasmonoyl-L-amino acid + [Oxidized NADPH---hemoprotein reductase] + H2O (R11809, EC 1.14.14.49)
- 16-Methoxytabersonine + [Reduced NADPH---hemoprotein reductase] + Oxygen <=> (3R)-3-Hydroxy-16-methoxy-1,2-didehydro-2,3-dihydrotabersonine + [Oxidized NADPH---hemoprotein reductase] + H2O (R11810, EC 1.14.14.50)
- Tabersonine + [Reduced NADPH---hemoprotein reductase] + Oxygen <=> (3R)-3-Hydroxy-1,2-didehydro-2,3-dihydrotabersonine + [Oxidized NADPH---hemoprotein reductase] + H2O (R11811, EC 1.14.14.50)
- Butachlor + 2 Reduced ferredoxin + Oxygen <=> 2-Chloro-N-(2,6-diethylphenyl)acetamide + Butyl formate + 2 Oxidized ferredoxin + H2O (R11812, EC 1.14.15.23)
- 2-(L-Cystein-S-yl)-2-(1H-indol-3-yl)acetonitrile + 2 [Reduced NADPH---hemoprotein reductase] + 2 Oxygen <=> Camalexin + Hydrogen cyanide + CO2 + 2 [Oxidized NADPH---hemoprotein reductase] + 4 H2O (R11813, EC 1.14.19.52)
- 2-(L-Cystein-S-yl)-2-(1H-indol-3-yl)acetonitrile + [Reduced NADPH---hemoprotein reductase] + Oxygen <=> (R)-Dihydrocamalexate + Hydrogen cyanide + [Oxidized NADPH---hemoprotein reductase] + 2 H2O (R11814, EC 1.14.19.52)
- (R)-Dihydrocamalexate + [Reduced NADPH---hemoprotein reductase] + Oxygen <=> Camalexin + CO2 + [Oxidized NADPH---hemoprotein reductase] + 2 H2O (R11815, EC 1.14.19.52)
- Heme + 3 Reduced acceptor + 3 Oxygen <=> Biliverdin-IX-delta + CO + Fe2+ + 3 Acceptor + 3 H2O (R11816, EC 1.14.99.58)
- Heme + 3 Reduced acceptor + 3 Oxygen <=> Biliverdin-IX-beta + CO + Fe2+ + 3 Acceptor + 3 H2O (R11817, EC 1.14.99.58)
- Hydroxyproline <=> (S)-1-Pyrroline-5-carboxylate + H2O (R11819, EC 4.2.1.172)
- ent-8alpha-Hydroxylabd-13-en-15-yl diphosphate <=> Geranylgeranyl diphosphate + H2O (R11820, EC 4.2.1.173)
- Peregrinol diphosphate <=> Geranylgeranyl diphosphate + H2O (R11821, EC 4.2.1.174)
- trans,trans-Farnesyl diphosphate + H2O <=> (+)-Isoafricanol + Diphosphate (R11822, EC 4.2.3.157)
- trans,trans-Farnesyl diphosphate + H2O <=> (+)-Corvol ether B + Diphosphate (R11828, EC 4.2.3.163)
- trans,trans-Farnesyl diphosphate + H2O <=> (+)-(1E,4E,6S,7R)-Germacra-1(10),4-dien-6-ol + Diphosphate (R11831, EC 4.2.3.166)
- Geranylgeranyl diphosphate + H2O <=> (3E,7E)-Dolabella-3,7-dien-18-ol + Diphosphate (R11832, EC 4.2.3.167)
- trans,trans-Farnesyl diphosphate + H2O <=> 7-epi-alpha-Eudesmol + Diphosphate (R11834, EC 4.2.3.169)
- trans,trans-Farnesyl diphosphate + H2O <=> 4-epi-Cubebol + Diphosphate (R11835, EC 4.2.3.170)
- trans,trans-Farnesyl diphosphate + H2O <=> (+)-Corvol ether A + Diphosphate (R11836, EC 4.2.3.171)
- trans,trans-Farnesyl diphosphate + H2O <=> 10-epi-Juneol + Diphosphate (R11837, EC 4.2.3.172)
- trans,trans-Farnesyl diphosphate + H2O <=> tau-Cadinol + Diphosphate (R11838, EC 4.2.3.173)
- trans,trans-Farnesyl diphosphate + H2O <=> (2E,6E)-Hedycaryol + Diphosphate (R11839, EC 4.2.3.174)
- trans,trans-Farnesyl diphosphate + H2O <=> 10-epi-Cubebol + Diphosphate (R11840, EC 4.2.3.175)
- all-trans-Pentaprenyl diphosphate + H2O <=> Sesterfisherol + Diphosphate (R11841, EC 4.2.3.176)
- trans,trans-Farnesyl diphosphate + H2O <=> (+)-(2S,3R,9R)-Pristinol + Diphosphate (R11847, EC 4.2.3.182)
- Copalyl diphosphate + H2O <=> Nezukol + Diphosphate (R11848, EC 4.2.3.183)
- trans,trans-Farnesyl diphosphate + H2O <=> 5-Hydroxy-alpha-gurjunene + Diphosphate (R11849, EC 4.2.3.184)
- trans,trans-Farnesyl diphosphate + H2O <=> (2Z,6E)-Hedycaryol + Diphosphate (R11852, EC 4.2.3.187)
- S-(Hercyn-2-yl)-L-cysteine S-oxide + H2O <=> 2-(Hydroxysulfanyl)hercynine + Pyruvate + Ammonia (R11864, EC 4.4.1.36)
- 2-(Hydroxysulfanyl)hercynine + Reduced acceptor <=> Ergothioneine + Acceptor + H2O (R11865, EC 4.4.1.36)
- L-Carnitine + NADH + H+ + Oxygen <=> (3R)-3-Hydroxy-4-oxobutanoate + Trimethylamine + NAD+ + H2O (R11875, EC 1.14.13.239)
- [Sulfatase]-L-cysteine + Oxygen + 2 Thiol <=> [Sulfatase]-3-oxo-L-alanine + Hydrogen sulfide + Oxidized thiol-containing reductant + H2O (R11878, EC 1.8.3.7)
- 4 Manganese(2+) + 2 Oxygen + 4 H2O <=> 4 Mn(IV)O2 + 8 H+ (R11880, EC 1.16.3.3)
- 4 Manganese(2+) + Oxygen + 4 H+ <=> 4 Manganese(3+) + 2 H2O (R11881, EC 1.16.3.3)
- 4 Manganese(3+) + Oxygen + 6 H2O <=> 4 Mn(IV)O2 + 12 H+ (R11882, EC 1.16.3.3)
- Oxygen + 4 H+ + 4 e- <=> 2 H2O (R11886, EC 7.1.1.7)
- Chitobiose + H2O <=> N-Acetyl-beta-D-glucosaminyl-(1->4)-D-glucosamine + Acetate (R11889, EC 3.5.1.105)
- 5-Fluorodeoxyuridine diphosphate + Thioredoxin disulfide + H2O <=> 5-Fluorouridine diphosphate + Thioredoxin (R11893, EC 1.17.4.1)
- 5-Fluorodeoxyuridine triphosphate + H2O <=> 5-Fluorodeoxyuridine monophosphate + Diphosphate (R11896, EC 3.6.1.23)
- Vinyl chloride + NADH + H+ + Oxygen <=> Chloroethylene oxide + NAD+ + H2O (R11901, EC 1.14.13.69)
- Acetylhydrazine + H2O <=> Hydrazine + Acetate (R11903, EC 3.5.1.-)
- Acetylhydrazine + NADPH + H+ + Oxygen <=> Hepatotoxins + NADP+ + H2O (R11904, EC 1.14.14.-)
- Isoniazid + Hydrogen peroxide <=> Isonicotinoyl radical + Diimine + 2 H2O (R11906, EC 1.11.1.21, 1.11.2.2)
- L-Carnitine + NADPH + H+ + Oxygen <=> (3R)-3-Hydroxy-4-oxobutanoate + Trimethylamine + NADP+ + H2O (R11911, EC 1.14.13.239)
- Tryptamine + Reduced acceptor + Oxygen <=> 4-Hydroxytryptamine + Acceptor + H2O (R11912, EC 1.14.99.59)
- 4,4'-Diapolycopen-4-al + H2O + Acceptor <=> 4,4'-Diapolycopen-4-oate + Reduced acceptor (R11913, EC 1.2.99.10)
- 4,4'-Diapolycopenedial + 2 H2O + 2 Acceptor <=> 4,4'-Diapolycopene-4,4'-dioate + 2 Reduced acceptor (R11914, EC 1.2.99.10)
- 3,4-Dihydroxy-L-phenylalanine + Oxygen + H2O <=> 3,4-Dihydroxyphenylacetaldehyde + CO2 + Ammonia + Hydrogen peroxide (R11916, EC 4.1.1.107)
- L-Tyrosine + Oxygen + H2O <=> 4-Hydroxyphenylacetaldehyde + CO2 + Ammonia + Hydrogen peroxide (R11917, EC 4.1.1.108)
- L-Phenylalanine + Oxygen + H2O <=> Phenylacetaldehyde + CO2 + Ammonia + Hydrogen peroxide (R11918, EC 4.1.1.109)
- 1-(4-Methoxyphenyl)-N-methyl-N-[(3-methyloxetan-3-yl)methyl]methanamine + H2O <=> 2-({[(4-Methoxyphenyl)methyl](methyl)amino}methyl)-2-methylpropane-1,3-diol (R11930, EC 3.3.2.9)
- ATP + L-Glutamine + H2O <=> AMP + Orthophosphate + N5-Phospho-L-glutamine (R11941, EC 2.7.3.13)
- Oleuropein + H2O <=> Oleuropein aglycone + D-Glucose (R11942, EC 3.2.1.206)
- S-Sulfinatoglutathione + H2O <=> Glutathione + Sulfite (R11947, EC 1.13.11.18)
- Nerolidol + [Reduced NADPH---hemoprotein reductase] + Oxygen <=> (3E)-4,8-Dimethylnona-1,3,7-triene + But-3-en-2-one + [Oxidized NADPH---hemoprotein reductase] + 2 H2O (R11949, EC 1.14.14.59)
- Ferruginol + [Reduced NADPH---hemoprotein reductase] + Oxygen <=> 11-Hydroxyferruginol + [Oxidized NADPH---hemoprotein reductase] + H2O (R11951, EC 1.14.14.60)
- Retinol + 2 Reduced adrenal ferredoxin + 2 H+ + Oxygen <=> all-trans-3,4-Didehydroretinol + 2 Oxidized adrenal ferredoxin + 2 H2O (R11952, EC 1.14.19.53)
- 2 Acyl-CoA + H2O <=> (R)-2-Alkyl-3-oxoalkanoate + 2 CoA (R11958, EC 2.3.3.20)
- L-Glutamate + FMN + Oxygen + H2O + 3 Acceptor <=> 2-Oxoglutarate + 8-Amino-8-demethylriboflavin 5'-phosphate + CO2 + 3 Reduced acceptor (R11960, EC 2.6.1.114)
- FMN + Oxygen <=> 8-Demethyl-8-formylriboflavin 5'-phosphate + H2O (R11961, EC 2.6.1.114)
- 8-Demethyl-8-formylriboflavin 5'-phosphate + H2O + Acceptor <=> 8-Carboxy-8-demethylriboflavin 5'-phosphate + Reduced acceptor (R11962, EC 2.6.1.114)
- L-Glutamate + 8-Carboxy-8-demethylriboflavin 5'-phosphate + H2O + 2 Acceptor <=> 2-Oxoglutarate + 8-Amino-8-demethylriboflavin 5'-phosphate + CO2 + 2 Reduced acceptor (R11963, EC 2.6.1.114)
- ATP + Rifampicin + H2O <=> AMP + 21-Phosphorifampicin + Orthophosphate (R11964, EC 2.7.9.6)
- Wall teichoic acid + n H2O <=> Wall teichoic acid + n D-Alanine (R11965, EC 3.1.1.103)
- [SoxY protein]-S-disulfanyl-L-cysteine + 6 Ferricytochrome c + 3 H2O <=> [SoxY protein]-S-sulfosulfanyl-L-cysteine + 6 Ferrocytochrome c + 6 H+ (R11971, EC 1.8.2.6)
- 11-Hydroxyferruginol + 3 [Reduced NADPH---hemoprotein reductase] + 3 Oxygen <=> Carnosic acid + 3 [Oxidized NADPH---hemoprotein reductase] + 4 H2O (R11973, EC 1.14.14.61)
- Ferruginol + [Reduced NADPH---hemoprotein reductase] + Oxygen <=> Salviol + [Oxidized NADPH---hemoprotein reductase] + H2O (R11974, EC 1.14.14.62)
- beta-Amyrin + [Reduced NADPH---hemoprotein reductase] + Oxygen <=> Maniladiol + [Oxidized NADPH---hemoprotein reductase] + H2O (R11975, EC 1.14.14.63)
- beta-Amyrin + [Reduced NADPH---hemoprotein reductase] + Oxygen <=> Daturadiol + [Oxidized NADPH---hemoprotein reductase] + H2O (R11976, EC 1.14.14.64)
- Ferruginol + 2 [Reduced NADPH---hemoprotein reductase] + 2 Oxygen <=> Sugiol + 2 [Oxidized NADPH---hemoprotein reductase] + 3 H2O (R11977, EC 1.14.14.65)
- ent-2alpha-Hydroxyisokaurene + Oxygen + [Reduced NADPH---hemoprotein reductase] <=> ent-2alpha,3alpha-Dihydroxyisokaurene + H2O + [Oxidized NADPH---hemoprotein reductase] (R11978, EC 1.14.14.76)
- 11-Hydroxysugiol + [Reduced NADPH---hemoprotein reductase] + Oxygen <=> 11,20-Dihydroxysugiol + [Oxidized NADPH---hemoprotein reductase] + H2O (R11979, EC 1.14.14.67)
- 9beta-Pimara-7,15-diene + [Reduced NADPH---hemoprotein reductase] + Oxygen <=> 9beta-Pimara-7,15-diene-3beta-ol + [Oxidized NADPH---hemoprotein reductase] + H2O (R11980, EC 1.14.14.68)
- ent-Cassa-12,15-diene + 3 [Reduced NADPH---hemoprotein reductase] + 3 Oxygen <=> ent-3beta-Hydroxycassa-12,15-dien-2-one + 3 [Oxidized NADPH---hemoprotein reductase] + 4 H2O (R11981, EC 1.14.14.69)
- ent-Cassa-12,15-diene + [Reduced NADPH---hemoprotein reductase] + Oxygen <=> ent-Cassa-12,15-dien-2beta-ol + [Oxidized NADPH---hemoprotein reductase] + H2O (R11982, EC 1.14.14.69)
- ent-Cassa-12,15-dien-2beta-ol + [Reduced NADPH---hemoprotein reductase] + Oxygen <=> ent-Cassa-12,15-dien-2-one + [Oxidized NADPH---hemoprotein reductase] + 2 H2O (R11983, EC 1.14.14.69)
- ent-Cassa-12,15-dien-2-one + [Reduced NADPH---hemoprotein reductase] + Oxygen <=> ent-3beta-Hydroxycassa-12,15-dien-2-one + [Oxidized NADPH---hemoprotein reductase] + H2O (R11984, EC 1.14.14.69)
- ent-Cassa-12,15-dien-2beta-ol + [Reduced NADPH---hemoprotein reductase] + Oxygen <=> ent-Cassa-12,15-diene-2beta,3beta-diol + [Oxidized NADPH---hemoprotein reductase] + H2O (R11985, EC 1.14.14.69)
- ent-Cassa-12,15-diene-2beta,3beta-diol + [Reduced NADPH---hemoprotein reductase] + Oxygen <=> ent-3beta-Hydroxycassa-12,15-dien-2-one + [Oxidized NADPH---hemoprotein reductase] + 2 H2O (R11986, EC 1.14.14.69)
- 11-Hydroxyferruginol + [Reduced NADPH---hemoprotein reductase] + Oxygen <=> 11,20-Dihydroxyferruginol + [Oxidized NADPH---hemoprotein reductase] + H2O (R11987, EC 1.14.14.67)
- Sugiol + [Reduced NADPH---hemoprotein reductase] + Oxygen <=> 11-Hydroxysugiol + [Oxidized NADPH---hemoprotein reductase] + H2O (R11988, EC 1.14.14.60)
- Ferruginol + 3 [Reduced NADPH---hemoprotein reductase] + 3 Oxygen <=> Pisiferic acid + 3 [Oxidized NADPH---hemoprotein reductase] + 4 H2O (R11989, EC 1.14.14.61)
- 11-Hydroxyferruginol + 2 [Reduced NADPH---hemoprotein reductase] + 2 Oxygen <=> 11-Hydroxysugiol + 2 [Oxidized NADPH---hemoprotein reductase] + 3 H2O (R11990, EC 1.14.14.65)
- (2R,3S,4S)-Leucoanthocyanidin + 2-Oxoglutarate + Oxygen <=> (4S)- 2,3-Dehydroflavan-3,4-diol + Succinate + CO2 + H2O (R11991, EC 1.14.20.4)
- (4S)- 2,3-Dehydroflavan-3,4-diol + H+ <=> Anthocyanidin with a 3-hydroxy group + H2O (R11992, EC 1.14.20.4)
- (2R,3S,4S)-Leucoanthocyanidin + 2-Oxoglutarate + Oxygen + H+ <=> Anthocyanidin with a 3-hydroxy group + Succinate + CO2 + 2 H2O (R11993, EC 1.14.20.4)
- Cucurbitadienol + 2 [Reduced NADPH---hemoprotein reductase] + 2 Oxygen <=> 11-Oxocucurbitadienol + 2 [Oxidized NADPH---hemoprotein reductase] + 3 H2O (R12007, EC 1.14.14.71)
- Cucurbitadienol + [Reduced NADPH---hemoprotein reductase] + Oxygen <=> 11-Hydroxycucurbitadienol + [Oxidized NADPH---hemoprotein reductase] + H2O (R12008, EC 1.14.14.71)
- 11-Hydroxycucurbitadienol + [Reduced NADPH---hemoprotein reductase] + Oxygen <=> 11-Oxocucurbitadienol + [Oxidized NADPH---hemoprotein reductase] + 2 H2O (R12009, EC 1.14.14.71)
- (-)-Drimenol + [Reduced NADPH---hemoprotein reductase] + Oxygen <=> Drimendiol + [Oxidized NADPH---hemoprotein reductase] + H2O (R12010, EC 1.14.14.72)
- 4-Hydroxybenzoate + 2 NADPH + 2 Bromide + 2 Oxygen + 4 H+ <=> 2,4-Dibromophenol + 2 NADP+ + CO2 + 4 H2O (R12013, EC 1.14.19.55)
- 4-Hydroxybenzoate + NADPH + Bromide + Oxygen + 2 H+ <=> 3-Bromo-4-hydroxybenzoate + NADP+ + 2 H2O (R12015, EC 1.14.19.55)
- 3-Bromo-4-hydroxybenzoate + NADPH + Bromide + Oxygen + 2 H+ <=> 2,4-Dibromophenol + NADP+ + CO2 + 2 H2O (R12016, EC 1.14.19.55)
- 3,4-Dihydroxybenzoate + 2 NADPH + 2 Bromide + 2 Oxygen + 4 H+ <=> 3,5-Dibromobenzene-1,2-diol + 2 NADP+ + CO2 + 4 H2O (R12018, EC 1.14.19.55)
- 3,4-Dihydroxybenzoate + NADPH + Bromide + Oxygen + 2 H+ <=> 3-Bromo-4,5-dihydroxybenzoate + NADP+ + 2 H2O (R12019, EC 1.14.19.55)
- 3-Bromo-4,5-dihydroxybenzoate + NADPH + Bromide + Oxygen + 2 H+ <=> 3,5-Dibromobenzene-1,2-diol + NADP+ + CO2 + 2 H2O (R12020, EC 1.14.19.55)
- Pyrrole-2-carbonyl-[pcp] + FADH2 + Cl- + Oxygen <=> 5-Chloro-1H-pyrrole-2-carbonyl-[peptidyl-carrier protein] + FAD + 2 H2O (R12021, EC 1.14.19.56)
- 5-Chloro-1H-pyrrole-2-carbonyl-[peptidyl-carrier protein] + FADH2 + Cl- + Oxygen <=> 4,5-Dichloro-1H-pyrrole-2-carbonyl-[peptidyl-carrier protein] + FAD + 2 H2O (R12022, EC 1.14.19.56)
- Pyrrole-2-carbonyl-[pcp] + 2 FADH2 + 2 Cl- + 2 Oxygen <=> 4,5-Dichloro-1H-pyrrole-2-carbonyl-[peptidyl-carrier protein] + 2 FAD + 4 H2O (R12023, EC 1.14.19.56)
- N-(4-Oxoglutaryl)-L-cysteinylglycine + H2O <=> 2-Oxoglutarate + Cys-Gly (R12024, EC 3.5.1.128)
- NAD+ + Glycine + Hydrogen sulfide <=> Nicotinamide + ADP-5-ethyl-4-methylthiazole-2-carboxylate + 3 H2O (R12026, EC 2.4.2.59)
- Pyrrole-2-carbonyl-[pcp] + FADH2 + Bromide + Oxygen <=> 5-Bromo-1H-pyrrole-2-carbonyl-[peptidyl-carrier protein] + FAD + 2 H2O (R12027, EC 1.14.19.57)
- 5-Bromo-1H-pyrrole-2-carbonyl-[peptidyl-carrier protein] + FADH2 + Bromide + Oxygen <=> 4,5-Dibromo-1H-pyrrole-2-carbonyl-[peptidyl-carrier protein] + FAD + 2 H2O (R12028, EC 1.14.19.57)
- 4,5-Dibromo-1H-pyrrole-2-carbonyl-[peptidyl-carrier protein] + FADH2 + Bromide + Oxygen <=> 3,4,5-Tribromo-1H-pyrrole-2-carbonyl-[peptidyl-carrier protein] + FAD + 2 H2O (R12029, EC 1.14.19.57)
- Pyrrole-2-carbonyl-[pcp] + 3 FADH2 + 3 Bromide + 3 Oxygen <=> 3,4,5-Tribromo-1H-pyrrole-2-carbonyl-[peptidyl-carrier protein] + 3 FAD + 6 H2O (R12030, EC 1.14.19.57)
- L-Tryptophan + FADH2 + Cl- + Oxygen + H+ <=> 5-Chloro-L-tryptophan + FAD + 2 H2O (R12031, EC 1.14.19.58)
- L-Tryptophan + FADH2 + Cl- + Oxygen + H+ <=> 6-Chloro-L-tryptophan + FAD + 2 H2O (R12032, EC 1.14.19.59)
- D-Tryptophan + FADH2 + Cl- + Oxygen + H+ <=> 6-Chloro-D-tryptophan + FAD + 2 H2O (R12033, EC 1.14.19.59)
- 7-Chloro-L-tryptophan + FADH2 + Cl- + Oxygen + H+ <=> 6,7-Dichloro-L-tryptophan + FAD + 2 H2O (R12034, EC 1.14.19.60)
- Stearoyl-CoA + NADPH + H+ + Oxygen <=> Oleoyl-CoA + NADP+ + 2 H2O (R12048, EC 1.14.19.-)
- Aurachin D + NADPH + H+ + Oxygen <=> Aurachin C + NADP+ + H2O (R12051, EC 1.14.13.-)
- Aurachin B + NADPH + H+ + Oxygen <=> Aurachin B epoxide + NADP+ + H2O (R12052, EC 1.14.13.-)
- Aurachin B + NADH + H+ + Oxygen <=> Aurachin B epoxide + NAD+ + H2O (R12053, EC 1.14.13.-)
- ent-Isokaurene + 2 Oxygen + 2 [Reduced NADPH---hemoprotein reductase] <=> ent-2alpha,3alpha-Dihydroxyisokaurene + 2 [Oxidized NADPH---hemoprotein reductase] + 2 H2O (R12058, EC 1.14.14.76)
- 5-Methoxy-2-methyl-3-(all-trans-polyprenyl)benzene-1,4-diol + Reduced acceptor + Oxygen <=> 3-Demethylubiquinol + Acceptor + H2O (R12067, EC 1.14.99.60)
- Albendazole + [Reduced NADPH---hemoprotein reductase] + Oxygen <=> Albendazole S-oxide + [Oxidized NADPH---hemoprotein reductase] + H2O (R12068, EC 1.14.14.73)
- Fenbendazole + [Reduced NADPH---hemoprotein reductase] + Oxygen <=> Fenbendazole S-oxide + [Oxidized NADPH---hemoprotein reductase] + H2O (R12069, EC 1.14.14.73)
- Albendazole + [Reduced NADPH---hemoprotein reductase] + Oxygen <=> Hydroxyalbendazole + [Oxidized NADPH---hemoprotein reductase] + H2O (R12070, EC 1.14.14.74)
- Fenbendazole + [Reduced NADPH---hemoprotein reductase] + Oxygen <=> 4'-Hydroxyfenbendazole + [Oxidized NADPH---hemoprotein reductase] + H2O (R12071, EC 1.14.14.75)
- Long-chain fatty acid + [Reduced NADPH---hemoprotein reductase] + Oxygen <=> omega-Hydroxy-long-chain fatty acid + [Oxidized NADPH---hemoprotein reductase] + H2O (R12072, EC 1.14.14.80)
- beta-Dihydromenaquinone-9 + 2 Reduced ferredoxin + Oxygen <=> omega-Hydroxy-beta-dihydromenaquinone-9 + 2 Oxidized ferredoxin + H2O (R12073, EC 1.14.15.27)
- Dihydrorhizobitoxine + 2 Reduced ferredoxin + Oxygen + 2 H+ <=> Rhizobitoxine + 2 Oxidized ferredoxin + 2 H2O (R12074, EC 1.14.19.61)
- (2S)-3-(4-Hydroxyphenyl)-2-isocyanopropanoate + 2-Oxoglutarate + Oxygen <=> 4-[(E)-2-Isocyanoethenyl]phenol + Succinate + 2 CO2 + H2O (R12076, EC 1.14.20.10)
- (2S)-3-(4-Hydroxyphenyl)-2-isocyanopropanoate + 2-Oxoglutarate + Oxygen <=> (2E)-3-(4-Hydroxyphenyl)-2-isocyanoprop-2-enoate + Succinate + CO2 + H2O (R12081, EC 1.14.20.9)
- (2S)-3-(1H-Indol-3-yl)-2-isocyanopropanoate + 2-Oxoglutarate + Oxygen <=> 3-[(Z)-2-Isocyanoethenyl]-1H-indole + Succinate + 2 CO2 + H2O (R12082, EC 1.14.20.11)
- (2S)-3-(1H-Indol-3-yl)-2-isocyanopropanoate + 2-Oxoglutarate + Oxygen <=> 3-[(E)-2-Isocyanoethenyl]-1H-indole + Succinate + 2 CO2 + H2O (R12083, EC 1.14.20.12)
- 12 Reduced ferredoxin + 12 H+ + Nitrogen + 40 ATP + 40 H2O <=> 12 Oxidized ferredoxin + 3 Hydrogen + 2 Ammonia + 40 ADP + 40 Orthophosphate (R12084, EC 1.18.6.2)
- Dihydrochanoclavine-I aldehyde + H+ <=> 6,8-Dimethyl-6,7-didehydroergoline + H2O (R12091)
- Chanoclavine-I aldehyde + H+ <=> 6,8-Dimethyl-6,7,8,9-tetradehydroergoline + H2O (R12094)
- 2-O-(alpha-D-Mannosyl)-D-glycerate + H2O <=> D-Mannose + D-Glycerate (R12095, EC 3.2.1.170)
- [SoxY protein]-S-sulfosulfanyl-L-cysteine + H2O <=> [SoxY protein]-S-sulfanyl-L-cysteine + Sulfate (R12096, EC 3.1.6.20)
- [SoxY protein]-S-(2-sulfodisulfanyl)-L-cysteine + H2O <=> [SoxY protein]-S-disulfanyl-L-cysteine + Sulfate (R12097, EC 3.1.6.20)
- (R)-S-Adenosyl-L-methionine + H2O <=> Adenosine + L-Methionine (R12098, EC 3.13.2.3)
- 8-Amino-8-demethylriboflavin 5'-phosphate + H2O <=> 8-Amino-8-demethylriboflavin + Orthophosphate (R12114, EC 3.1.3.-)
- 14alpha-Methylsteroid + 3 [Reduced NADPH---hemoprotein reductase] + 3 Oxygen <=> Delta14-Steroid + Formate + 3 [Oxidized NADPH---hemoprotein reductase] + 4 H2O (R12118, EC 1.14.14.154)
- 14alpha-Methylsteroid + [Reduced NADPH---hemoprotein reductase] + Oxygen <=> 14alpha-Hydroxymethylsteroid + [Oxidized NADPH---hemoprotein reductase] + H2O (R12119, EC 1.14.14.154)
- 14alpha-Hydroxymethylsteroid + [Reduced NADPH---hemoprotein reductase] + Oxygen <=> 14alpha-Formylsteroid + [Oxidized NADPH---hemoprotein reductase] + 2 H2O (R12120, EC 1.14.14.154)
- 14alpha-Formylsteroid + [Reduced NADPH---hemoprotein reductase] + Oxygen <=> Delta14-Steroid + Formate + [Oxidized NADPH---hemoprotein reductase] + H2O (R12121, EC 1.14.14.154)
- Abietinol + 2 [Reduced NADPH---hemoprotein reductase] + 2 Oxygen <=> Abietate + 2 [Oxidized NADPH---hemoprotein reductase] + 3 H2O (R12122, EC 1.14.14.145)
- Abietal + [Reduced NADPH---hemoprotein reductase] + Oxygen <=> Abietate + [Oxidized NADPH---hemoprotein reductase] + H2O (R12123, EC 1.14.14.145)
- 1-Phosphatidyl-1D-myo-inositol 3,5-bisphosphate + H2O <=> 1-Phosphatidyl-1D-myo-inositol 3-phosphate + Orthophosphate (R12124, EC 3.1.3.-)
- 1-O-(2-Acetamido-2-deoxy-alpha-D-glucopyranosyl)-1D-myo-inositol 3-phosphate + H2O <=> 1-O-(2-Acetamido-2-deoxy-alpha-D-glucopyranosyl)-1D-myo-inositol + Orthophosphate (R12125, EC 3.1.3.-)
- (+)-Germacrene A + 3 [Reduced NADPH---hemoprotein reductase] + 3 Oxygen <=> Germacrene A acid + 3 [Oxidized NADPH---hemoprotein reductase] + 4 H2O (R12128, EC 1.14.14.95)
- Germacra-1(10),4,11(13)-trien-12-ol + [Reduced NADPH---hemoprotein reductase] + Oxygen <=> Germacra-1(10),4,11(13)-trien-12-al + [Oxidized NADPH---hemoprotein reductase] + 2 H2O (R12129, EC 1.14.14.95)
- Germacra-1(10),4,11(13)-trien-12-al + [Reduced NADPH---hemoprotein reductase] + Oxygen <=> Germacrene A acid + [Oxidized NADPH---hemoprotein reductase] + H2O (R12130, EC 1.14.14.95)
- Germacrene A acid + [Reduced NADPH---hemoprotein reductase] + Oxygen <=> 6alpha-Hydroxygermacra-1(10),4,11(13)-trien-12-oate + [Oxidized NADPH---hemoprotein reductase] + H2O (R12131, EC 1.14.14.150)
- 6alpha-Hydroxygermacra-1(10),4,11(13)-trien-12-oate <=> Costunolide + H2O (R12132, EC 1.14.14.150)
- 4-Cresol + 2 Oxidized azurin + H2O <=> p-Hydroxybenzyl alcohol + 2 Reduced azurin + 2 H+ (R12133, EC 1.17.9.1)
- (9Z,15Z)-(13S)-12,13-Epoxyoctadeca-9,11,15-trienoic acid + H2O <=> 9-Hydroxy-12-oxo-10(E),15(Z)-octadecadienoic acid (R12140)
- (-)-Bornane-2,5-dione + Reduced FMN + Oxygen <=> (-)-5-Oxo-1,2-campholide + FMN + H2O (R12149, EC 1.14.14.155)
- L-Tyrosine + D-Ribulose 5-phosphate <=> (2S)-3-(4-Hydroxyphenyl)-2-isocyanopropanoate + Hydroxyacetone + Formaldehyde + Orthophosphate + H2O (R12150, EC 4.1.99.24)
- L-Tryptophan + D-Ribulose 5-phosphate <=> (2S)-3-(1H-Indol-3-yl)-2-isocyanopropanoate + Hydroxyacetone + Formaldehyde + Orthophosphate + H2O (R12151, EC 4.1.99.25)
- N-(5'-Phospho-D-1'-ribulosylformimino)-5-amino-1-(5''-phospho-D-ribosyl)-4-imidazolecarboxamide + Ammonia <=> 1-(5'-Phosphoribosyl)-5-amino-4-imidazolecarboxamide + D-erythro-1-(Imidazol-4-yl)glycerol 3-phosphate + H2O (R12152, EC 4.3.2.10)
- (+)-Pinoresinol + [Reduced NADPH---hemoprotein reductase] + Oxygen <=> (+)-Piperitol + [Oxidized NADPH---hemoprotein reductase] + 2 H2O (R12153, EC 1.14.19.74)
- (+)-Piperitol + [Reduced NADPH---hemoprotein reductase] + Oxygen <=> Sesamin + [Oxidized NADPH---hemoprotein reductase] + 2 H2O (R12154, EC 1.14.19.74)
- L-Galactono-1,5-lactone + H2O <=> L-Galactonate (R12155, EC 3.1.1.-)
- Hapalindole U + 2-Oxoglutarate + Oxygen + Cl- <=> Hapalindole G + Succinate + CO2 + H2O (R12165, EC 1.14.20.14)
- 12-epi-Fischerindole U + 2-Oxoglutarate + Oxygen + Cl- <=> 12-epi-Fischerindole G + Succinate + CO2 + H2O (R12166, EC 1.14.20.14)
- Oleoyl-CoA + 2 Ferrocytochrome b5 + Oxygen + 2 H+ <=> (6Z,9Z)-Octadecadienoyl-CoA + 2 Ferricytochrome b5 + 2 H2O (R12167, EC 1.14.19.3)
- Icosenoyl-CoA + 2 Ferrocytochrome b5 + Oxygen + 2 H+ <=> (8Z,11Z)-Icosadienoyl-CoA + 2 Ferricytochrome b5 + 2 H2O (R12168, EC 1.14.19.3)
- (8Z,11Z)-Icosadienoyl-CoA + 2 Ferrocytochrome b5 + Oxygen + 2 H+ <=> (5Z,8Z,11Z)-Icosatrienoyl-CoA + 2 Ferricytochrome b5 + 2 H2O (R12169, EC 1.14.19.44)
- (11Z,14Z,17Z)-Icosatrienoyl-CoA + 2 Ferrocytochrome b5 + Oxygen + 2 H+ <=> (8Z,11Z,14Z,17Z)-Icosatetraenoyl-CoA + 2 Ferricytochrome b5 + 2 H2O (R12170, EC 1.14.19.3)
- (11Z,14Z)-Icosadienoyl-CoA + 2 Ferrocytochrome b5 + Oxygen + 2 H+ <=> 8,11,14-Eicosatrienoyl-CoA + 2 Ferricytochrome b5 + 2 H2O (R12171, EC 1.14.19.3)
- Palmitoyl-CoA + 2 Ferrocytochrome b5 + Oxygen + 2 H+ <=> Sapienoyl-CoA + 2 Ferricytochrome b5 + 2 H2O (R12172, EC 1.14.19.3)
- Palmitoyl-CoA + 2 Ferrocytochrome b5 + Oxygen + 2 H+ <=> Palmitoleoyl-CoA + 2 Ferricytochrome b5 + 2 H2O (R12173, EC 1.14.19.1)
- L-Threonyl-[L-threonyl-carrier protein] + 2-Oxoglutarate + Oxygen + Cl- <=> 4-Chloro-L-threonyl-[L-threonyl-carrier protein] + Succinate + CO2 + H2O (R12176, EC 1.14.20.15)
- Cyclooctat-9-en-7-ol + Reduced acceptor + Oxygen <=> Cyclooctat-9-ene-5,7-diol + Acceptor + H2O (R12177, EC 1.14.99.61)
- Cyclooctat-9-ene-5,7-diol + Reduced acceptor + Oxygen <=> Cyclooctatin + Acceptor + H2O (R12178, EC 1.14.99.62)
- Iridotrial + [Reduced NADPH---hemoprotein reductase] + Oxygen <=> 7-Deoxyloganetate + [Oxidized NADPH---hemoprotein reductase] + H2O (R12182, EC 1.14.14.161)
- Ammonia + HCO3- <=> Carbamate + H2O (R12185, EC 2.7.2.2, 3.5.1.5)
- L-Cysteine-S-conjugate + H2O <=> Thiol + Ammonia + Pyruvate (R12188, EC 4.4.1.13)
- KDO2-lipid A + H2O <=> 3'-O-Deacylated KDO2-lipid A + (R)-3-(Tetradecanoyloxy)tetradecanoic acid (R12196, EC 3.1.1.-)
- Lipid IVB + H2O <=> Deacyl-lipid IVB + (R)-3-Hydroxymyristic acid (R12198, EC 3.1.1.-)
- 2,3,2'3'-Tetrakis(3-hydroxytetradecanoyl)-D-glucosaminyl-1,6-beta-D-glucosamine 1,4'-bisphosphate + H2O <=> Deacyl-lipid IVA + (R)-3-Hydroxymyristic acid (R12199, EC 3.1.1.-)
- H. pylori KDO2-lipid A + H2O <=> 1-Dephospho-KDO2-lipid A + Orthophosphate (R12201, EC 3.1.3.-)
- 1-PEtN-KDO-lipid A + H2O <=> 4'-Dephosphorylated 1-PEtN-KDO-lipid A + Orthophosphate (R12203, EC 3.1.3.-)
- 4'-Dephosphorylated 1-PEtN-KDO-lipid A + H2O <=> H. pylori KDO-lipid A + (R)-3-(Tetradecanoyloxy)hexadecanoic acid (R12204, EC 3.1.1.-)
- Linoleoyl-CoA + 2 Ferrocytochrome b5 + Oxygen + 2 H+ <=> (9Z,12Z,15Z)-Octadecatrienoyl-CoA + 2 Ferricytochrome b5 + 2 H2O (R12205, EC 1.14.19.-)
- DIMBOA-glucoside + H2O <=> DIMBOA + D-Glucose (R12208, EC 3.2.1.182)
- DIBOA-glucoside + H2O <=> DIBOA + D-Glucose (R12209, EC 3.2.1.182)
- 5-Aminopentanal + NAD+ + H2O <=> 5-Aminopentanoate + NADH + H+ (R12215, EC 1.2.1.19)
- Flavanone + [Reduced NADPH---hemoprotein reductase] + Oxygen <=> 2-Hydroxyflavanone + [Oxidized NADPH---hemoprotein reductase] + H2O (R12218, EC 1.14.14.162)
- 1-PEtN-KDO2-lipid A + H2O <=> 1-PEtN-KDO-lipid A + 3-Deoxy-D-manno-octulosonate (R12219, EC 3.2.1.144)
- Fraxetin + [Reduced NADPH---hemoprotein reductase] + Oxygen <=> Sideretin + [Oxidized NADPH---hemoprotein reductase] + H2O (R12223, EC 1.14.14.164)
- Dolabradiene + Oxygen + [Reduced NADPH---hemoprotein reductase] <=> 15,16-Epoxydolabrene + H2O + [Oxidized NADPH---hemoprotein reductase] (R12224, EC 1.14.14.159)
- 15,16-Epoxydolabrene + Oxygen + [Reduced NADPH---hemoprotein reductase] <=> 3beta-Hydroxy-15,16-epoxydolabrene + H2O + [Oxidized NADPH---hemoprotein reductase] (R12225, EC 1.14.14.159)
- (S)-beta-Macrocarpene + 3 Oxygen + 3 [Reduced NADPH---hemoprotein reductase] <=> Zealexin A1 + 4 H2O + 3 [Oxidized NADPH---hemoprotein reductase] (R12226, EC 1.14.14.160)
- (S)-beta-Macrocarpene + Oxygen + [Reduced NADPH---hemoprotein reductase] <=> [(4S)-4-(5,5-Dimethylcyclohex-1-en-1-yl)-cyclohex-1-en-1-yl]methanol + H2O + [Oxidized NADPH---hemoprotein reductase] (R12227, EC 1.14.14.160)
- [(4S)-4-(5,5-Dimethylcyclohex-1-en-1-yl)-cyclohex-1-en-1-yl]methanol + Oxygen + [Reduced NADPH---hemoprotein reductase] <=> (4S)-4-(5,5-Dimethylcyclohex-1-en-1-yl)cyclohex-1-ene-1-carbaldehyde + 2 H2O + [Oxidized NADPH---hemoprotein reductase] (R12228, EC 1.14.14.160)
- (4S)-4-(5,5-Dimethylcyclohex-1-en-1-yl)cyclohex-1-ene-1-carbaldehyde + Oxygen + [Reduced NADPH---hemoprotein reductase] <=> Zealexin A1 + H2O + [Oxidized NADPH---hemoprotein reductase] (R12229, EC 1.14.14.160)
- cis-trans-Nepetalactol + 3 [Reduced NADPH---hemoprotein reductase] + 3 Oxygen <=> 7-Deoxyloganetate + 3 [Oxidized NADPH---hemoprotein reductase] + 4 H2O (R12230, EC 1.14.14.161)
- cis-trans-Nepetalactol + [Reduced NADPH---hemoprotein reductase] + Oxygen <=> 7-Deoxyloganetic alcohol + [Oxidized NADPH---hemoprotein reductase] + H2O (R12231, EC 1.14.14.161)
- Indole-3-carbonyl nitrile + [Reduced NADPH---hemoprotein reductase] + Oxygen <=> 4-Hydroxyindole-3-carbonyl nitrile + [Oxidized NADPH---hemoprotein reductase] + H2O (R12232, EC 1.14.14.165)
